EC 3.4.21.75: Furin (BRENDA) (part 10 of 10)
Reaction: Release of mature proteins from their proproteins by cleavage of -Arg-Xaa-Yaa-Arg-/- bonds, where Xaa can by any amino acid and Yaa is Arg or Lys. Releases albumin, complement component C3 and von Willebrand factor from their respective precursors

Protein in Gallus gallus: studied in [Antoine 2009, Ito 2009, Tse 2014]; Q91000 [Delfino 2010]
Natural substrates and products in Gallus gallus: prohormone convertases specificities for prohormone cleavage, overview [Delfino 2010]
Substrates and products in Gallus gallus: intracellular processing by furin-like prohormone convertases is required for secretion of cysteine-rich FGF receptor [Antoine 2009]; hepatitis B e antigen precursor + H2O -> ? (furin can cleave the RRDR, RRGR, and RSPR motifs) [Ito 2009]; avian influenza virus A hemagglutinin + H2O -> ? (from strain vian influenza virus, A/chicken/Israel/810/2001 (H9N2), with R-S-K-R cleavage site) [Tse 2014]
Inhibitors (-) in Gallus gallus: decanoyl-Arg-Val-Lys-Arg-chloromethylketone (furin protease inhibitor, significantly diminishes secretion of S-tag-containing cysteine-rich FGF receptor products) [Antoine 2009]
Function in Gallus gallus: evolution (furin is a member of the proprotein convertase family) [Tse 2014]
Localisation in Gallus gallus: Golgi apparatus (trans-Golgi network) [Delfino 2010]
Source tissue in Gallus gallus: brain [Delfino 2010]; gonad [Delfino 2010]; no PCSK3 in head, ovary, and small intestine, expression in the adult, not embryo stage [Delfino 2010]; oocyte [Delfino 2010]
Cloning in Gallus gallus: cDNA cloned into vector pAdTrack-CMV, followed by recombination in Escherichia coli cells with the adenovirus backbone pAdEasy-1, recombinant DNA transfected to HEK-293 cells. Introduction by adenovirus vector in LoVo cells [Ito 2009]; DNA and amino acid sequence determination of neuropeptides and expression profiling, overview [Delfino 2010]
Names used in Gallus gallus: furin-like prohormone convertase [Antoine 2009]; furin belongs to the family of proprotein convertase subtilisin/kexin type proteases [Delfino 2010]; PCSK3 [Delfino 2010]; prohormone convertase [Delfino 2010]

Protein in Trichoplusia ni: Q5DNW1 [Wang 2006]
Substrates and products in Trichoplusia ni: Boc-RVRR-7-amido-4-methylcoumarin + H2O -> ? [Wang 2006]; pERKTR-7-amido-4-methylcoumarin + H2O -> ? [Wang 2006]
Metals and ions in Trichoplusia ni: Ca2+ (optimal concentration of mutant furin is 0.5 mM, activity gradually reduced with increasing Ca2+ concentrations) [Wang 2006]
KM in Trichoplusia ni: 0.00124 mM for pERKTR-7-amido-4-methylcoumarin [Wang 2006]; 0.029 mM for Boc-RVRR-7-amido-4-methylcoumarin [Wang 2006]
kcat in Trichoplusia ni: 0.003 s-1 for Boc-RVRR-7-amido-4-methylcoumarin [Wang 2006]; 0.008 s-1 for pERKTR-7-amido-4-methylcoumarin [Wang 2006]
Specific activity in Trichoplusia ni: 280 µmol/min/mg (mutant) [Wang 2006]; 18000 µmol/min/mg (mutant, 64fold purified) [Wang 2006]
Variants in Trichoplusia ni: truncated mutant, lacking Cys-rich repeated segments [Wang 2006]
Molecular weight in Trichoplusia ni: 68000 Da (mutant, Western blot analysis) [Wang 2006]
pH optimum in Trichoplusia ni: between pH 7-9, mutant has a broad pH optimum shifted toward alkalinity [Wang 2006]
Thermal stability in Trichoplusia ni: 55 °C [Wang 2006]
Storage in Trichoplusia ni: -80°C, Tris-HCl buffer, pH 8.0, 50% glycerol [Wang 2006]
Cloning in Trichoplusia ni: PCR product of the truncated mutant inserted between the EcoR1 and Not1 sites of the pFastBac1H vector, expression in Tn5 cells [Wang 2006]
Purification in Trichoplusia ni: on Ni2+-NTA column, 64fold [Wang 2006]
Names used in Trichoplusia ni: prohormone convertase [Wang 2006]

Protein in Mammalia: studied in [Angliker 1995, Rehemtulla 1992, Matthews 1994, Seidah 1993]
Substrates and products in Mammalia: 2-Aminobenzoyl-Arg-Val-Lys-Arg-Gly-Leu-Ala-Tyr(NO2)-Asp-OH + H2O -> ? [Angliker 1995]; protective antigen + H2O -> ? [Angliker 1995]; tert-butoxycarbonyl-Arg-Val-Arg-Arg-4-methylcoumarin 7-amide + H2O -> tert-butoxycarbonyl-Arg-Val-Arg-Arg + 7-amino-4-methylcoumarin [Angliker 1995]; Protein precursor + H2O -> ? (pro-von Willebrand factor (both the P4 arginine and the P2 lysine play an important role in substrate recognition)) [Rehemtulla 1992]; survey of furin substrate specificity using substrate phage display [Matthews 1994]
KM in Mammalia: 0.002 mM for protective antigen ((-Arg-Lys-Lys-Arg-Ser-Thr-Ser-Ala-Gly-)) [Angliker 1995]; 0.0038 mM for 2-Aminobenzoyl-Arg-Val-Lys-Arg-Gly-Leu-Ala-Tyr(NO2)-Asp-OH [Angliker 1995]; 0.0156 mM for tert-butoxycarbonyl-Arg-Val-Arg-Arg-4-methylcoumarin 7-amide [Angliker 1995]
kcat in Mammalia: 0.192 s-1 for tert-butoxycarbonyl-Arg-Val-Arg-Arg-4-methylcoumarin 7-amide [Angliker 1995]; 11 s-1 for protective antigen ((-Arg-Lys-Lys-Arg-Ser-Thr-Ser-Ala-Gly-)) [Angliker 1995]; 29.3 s-1 for 2-Aminobenzoyl-Arg-Val-Lys-Arg-Gly-Leu-Ala-Tyr(NO2)-Asp-OH [Angliker 1995]
Temperature optimum in Mammalia: 37 °C (assay at) [Angliker 1995]
Names used in Mammalia: one of a group of subtilisin homologues structurally and functionally similar to kexin [Seidah 1993]; at least 3 related enzymes are recognized in mammals: PC2, PC3, identical with PC1and PC4, which have somewhat different specificities, the integral membrane protein furin may be of ancient origin, possibly ancestral to the secretory granule processing enzymes lacking transmembrane domains, such as PC2 and PC3 [Seidah 1993]

Protein in Haliotis diversicolor supertexta: studied in [Zhou 2010]
Natural substrates and products in Haliotis diversicolor supertexta: the potential cleavage site delineating the pro-domain, Arg102-Xaa-Lys-Arg, is remarkably conserved among different species and is preceded by two preserved Gln residues located in positions 96 and 97 [Zhou 2010]
Substrates and products in Haliotis diversicolor supertexta: pGlu-Arg-Thr-Lys-Arg-4-methyl-coumarin 7-amide + H2O -> pGlu-Arg-Thr-Lys-Arg + 7-amino-4-methylcoumarin [Zhou 2010]
Metals and ions in Haliotis diversicolor supertexta: Ca2+ (dependent on) [Zhou 2010]
Function in Haliotis diversicolor supertexta: evolution (PC members are paralogous genes derived from a common ancestor, which represents independent lineages by gene replication in evolution. Abalone PC1 is located in PC1 clade which is orthologous genes in different species. The potential cleavage site delineating the pro-domain, Arg102-Xaa-Lys-Arg, is remarkably conserved among different species and is preceded by two preserved Gln residues located in positions 96 and 97) [Zhou 2010]; physiological function (the enzyme plays a key role in the posttranslational processing of precursors for bioactive peptides) [Zhou 2010]
Source tissue in Haliotis diversicolor supertexta: digestive gland (in the digestive gland the PC1 activity of pre-breeding stage is 1.17fold and 1.55fold as that of the during-breeding and the post-breeding stages, respectively) [Zhou 2010]; gonad (relative activity of PC1 in gonad is 10% of that in the digestive gland. In male, the PC1 activity in digestive gland is slightly lower than in female) [Zhou 2010]
pH optimum in Haliotis diversicolor supertexta: 5.5 (assay at) [Zhou 2010]
Temperature optimum in Haliotis diversicolor supertexta: 37 °C (assay at) [Zhou 2010]
Cloning in Haliotis diversicolor supertexta: PC1, DNA and amino acid sequence determination and analysis, phylogenetic tree [Zhou 2010]
Names used in Haliotis diversicolor supertexta: also cf. EC 3.4.21.93. Prohormone convertases are calcium-dependent serine endoproteases of the subtilisin family [Zhou 2010]; PC1 [Zhou 2010]; prohormone convertase 1 [Zhou 2010]

Protein in Xenopus laevis: studied in [Sheng 2006, Nelsen 2009]
Natural substrates and products in Xenopus laevis: pro-BMP4 + H2O -> BMP4 + propeptide of BMP4 (pro-BMP4 is initially cleaved at a site adjacent to the mature ligand domain (S1) and then at an upstream site (S2) within the prodomain. Cleavage at the S2 site, which appears to occur in a tissue-specific fashion, regulates the activity and signaling range of mature BMP4. In Xenopus oocytes, furin and PC6 function redundantly to cleave both the S1 and S2 sites of pro-BMP4) [Nelsen 2009]
Substrates and products in Xenopus laevis: epithelial Na+ channel + H2O -> ? (furin cleavage of epithelial Na+ channel subunits activates the channels by relieving Na+ self-inhibition. Activation requires that the alpha-subunit is cleaved twice) [Sheng 2006]; pro-BMP4 + H2O -> BMP4 + propeptide of BMP4 (i.e. pro-bone morphogenetic protein 4, site-specific cleavage by furin) [Nelsen 2009]
Inhibitors (-) in Xenopus laevis: alpha1-AT (a naturally occurring serpin and a potent inhibitor of furin) [Nelsen 2009]; alpha1-PDX (a furin- and PC6-selective inhibitor, blocks cleavage of furin minimal consensus motifs, and of the S2 but not the S1 site of pro-BMP4 in embryos, suggesting the existence of a developmentally regulated S1 site-specific convertase) [Nelsen 2009]
Function in Xenopus laevis: alpha1-PDX blocks cleavage of the S2 but not the S1 site of pro-BMP4 in embryos, suggesting the existence of a developmentally regulated S1 site-specific convertase, probably PC7, overview [Nelsen 2009]; physiological function (bone morphogenetic proteins, BMPs, require proteolytic activation by members of the proprotein convertase family) [Nelsen 2009]
Source tissue in Xenopus laevis: oocyte [Sheng 2006, Nelsen 2009]; embryo [Nelsen 2009]
Variants in Xenopus laevis: furin antisense expression leading to furin depletionin oocytes is accompanied by a corresponding decrease in the levels of both the fully cleaved prodomain and mature BMP4 [Nelsen 2009]
Cloning in Xenopus laevis: determination of polyadenylation of endogenous furin transcripts [Nelsen 2009]

Protein in Danio rerio: Q1KHF8, furina (Q1KHF9) [Walker 2006]; gene furina [Carney 2010]
Function in Danio rerio: physiological function (proprotein convertase FurinA plays a role in zebrafish fin development and cell surface shedding of Fras1 and Frem2, large basement membrane proteins, thereby allowing proper localization of the proteins within the basement membrane of forming fins, mechanisms of basement membrane anchorage, overview) [Carney 2010]
Source tissue in Danio rerio: embryo [Walker 2006, Carney 2010]; fin (basement membrane) [Carney 2010]
Variants in Danio rerio: loss of furin A function causes only a partial loss of endothelin 1 function. Furin A mutants typically have wild-type looking anterior arch ventral cartilages that are abnormally fused to dorsal cartilages. Cartilages of the posterior arches are also typically wild type, with a low penetrance of cartilage reduction observed in the third and fourth arches. Shape changes and bony fusions between the opercle and posterior branchiostegal ray, and altered muscle insertion points near joint domains. Arches fail to correctly undergo ventral elongation before skeletogenesis begins. Furin A mutants have defects in intermediate domain elements of the pharyngeal skeleton and mildly ruffled fins. Expression of endothelin 1-dependent genes is downregulated. Later in development, expression of most of these genes recovers to near wild-type levels [Walker 2006]; the zebrafish craniofacial mutant sturgeon in the proprotein convertase FurinA displays mild blisters in the median fin folds [Carney 2010]
Application in Danio rerio: furin A activates endothelin 1 signaling [Walker 2006]; furin B activates endothelin 1 signaling [Walker 2006]
Names used in Danio rerio: furin A [Walker 2006]; furin B [Walker 2006]; FurinA [Carney 2010]

Protein in Cricetulus griseus: studied in [Clemente 2007, Coppola 2008]
Substrates and products in Cricetulus griseus: Borna disease virus glycoprotein is synthesized as a precursor that is cleaved by cellular furin to produce the mature glycoproteins GP1 and GP2 [Clemente 2007]; membrane type-1 matrix metalloproteinase + H2O -> (not stated) [Coppola 2008]
Inhibitors (-) in Cricetulus griseus: decanoyl-Arg-Val-Lys-Arg-chloromethylketone 20 micromol results in a decrease in processed sol-membrane type-1 matrix metalloproteinase, significant decrease in motility compared to control cells [Coppola 2008]; cell-permeable, small-molecule compound, which inhibits at 15 micromol furin-mediated cleavage of pro-membrane type-1 matrix metalloproteinase, resulting in an almost complete inhibition of matrix metalloprotease-2-related cell motility in CHO cells [Coppola 2008]
Source tissue in Cricetulus griseus: CHO cell [Clemente 2007, Coppola 2008]; DF11 cell [Clemente 2007]
Variants in Cricetulus griseus: in furin-deficient DF11 cells, release of Borna disease virus particles induced by the treatment of Borna disease virus-infected cells with hypertonic buffer is not significantly affected, while virion infectivity is dramatically impaired, correlating with the decreased incorporation of Borna disease virus glycoprotein species into viral particles [Clemente 2007]
Cloning in Cricetulus griseus: plasmid pC-BDVG-furin [Clemente 2007]
Application in Cricetulus griseus: medicine (cell-to-cell spread of Borna disease virus requires neither the expression of cellular receptors involved in virus primary infection, nor the furin-mediated processing of Borna disease virus glycoprotein) [Clemente 2007]
Names used in Cricetulus griseus: Proprotein convertase [Coppola 2008]

Protein in Pteropus alecto: studied in [El Najjar 2015]
Substrates and products in Pteropus alecto: Pyr-Arg-Thr-Lys-Arg-7-amido-4-methylcoumarin + H2O -> Pyr-Arg-Thr-Lys-Arg + 7-amino-4-methylcoumarin (a fluorogenic substrate) [El Najjar 2015]
Metals and ions in Pteropus alecto: Ca2+ (required) [El Najjar 2015]
Inhibitors (-) in Pteropus alecto: decanoyl-Arg-Val-Lys-Arg-chloromethyl ketone [El Najjar 2015]
Function in Pteropus alecto: evolution (phylogenetic analysis and sequence comparisons. Differences may exist between furin proteases present in fruit bats compared to furins in other mammalian species, and these differences may impact protease usage for viral glycoprotein processing. Subtle differences in cellular distribution and localization of furin or trafficking through trans-Golgi network may exist between different mammalian species) [El Najjar 2015]; physiological function (fruit bat cells have homologues of cathepsin and furin proteases capable of cleaving and activating both the cathepsin-dependent Hendra virus F and the furin-dependent parainfluenza virus 5 F proteins, involvement of a furin protease in the cleavage of the PIV5 fusion protein, overview) [El Najjar 2015]
Localisation in Pteropus alecto: Golgi apparatus (furin is primarily located in the Golgi and trans-Golgi network, and it can also circulate between the cell surface and the trans-Golgi network) [El Najjar 2015]; trans-Golgi network [El Najjar 2015]
pH optimum in Pteropus alecto: 7 (assay at) [El Najjar 2015]
Temperature optimum in Pteropus alecto: 37 °C (assay at) [El Najjar 2015]
Cloning in Pteropus alecto: DNA and amino acid sequence determination and analysis [El Najjar 2015]

Protein in eukaryota: at least 3 related enzymes are recognized in mammals: PC4; at least 3 related enzymes are recognized in mammals: PC3 (identical with PC1); at least 3 related enzymes are recognized in mammals: PC2 [Steiner 1992]; at least 3 related enzymes are recognized in mammals: PC3 (identical with PC1) [Zhou 1994, Dai 1995]; at least 3 related enzymes are recognized in mammals: PC2 [Lindberg 1995, Bailyes 1995]; at least 3 related enzymes are recognized in mammals: PC3 (identical with PC1); at least 3 related enzymes are recognized in mammals: PC2 [Azaryan 1995]; studied in [Shennan 1991]
Names used in eukaryota: one of a group of subtilisin homologues structurally and functionally similar to kexin [Steiner 1992, Zhou 1994, Lindberg 1995, Dai 1995, Azaryan 1995, Bailyes 1995]; at least 3 related enzymes are recognized in mammals: PC2, PC3, identical with PC1and PC4, which have somewhat different specificities, the integral membrane protein furin may be of ancient origin, possibly ancestral to the secretory granule processing enzymes lacking transmembrane domains, such as PC2 and PC3 [Steiner 1992, Lindberg 1995, Azaryan 1995, Bailyes 1995]; More one of a group of subtilisin homologues structurally and functionally similar to kexin [Shennan 1991]; More at least 3 related enzymes are recognized in mammals: PC2, PC3, identical with PC1and PC4, which have somewhat different specificities, the integral membrane protein furin may be of ancient origin, possibly ancestral to the secretory granule processing enzymes lacking transmembrane domains, such as PC2 and PC3 [Shennan 1991]
Organism in eukaryota: at least 3 related enzymes are recognized in mammals: PC2 [Shennan 1991]

Protein in Anas platyrhynchos: studied in [Tong 2010]
Substrates and products in Anas platyrhynchos: duck carboxypeptidase D + H2O -> ? (i.e. DCPD, duck carboxypeptidase D acts as species-specific docking receptor for the duck hepatitis B virus. No cleavage of recombinant DCPD expressed in LMH cells) [Tong 2010]; duck hepatitis B virus large envelope pre-S protein + H2O -> ? (the protein needs to be cleaved by duck endosomal furin or furin-like proprotein convertase for duck hepatocyte infection by duck hepatitis B virus) [Tong 2010]
Inhibitors (-) in Anas platyrhynchos: decanoyl-RVKR-chloromethylketone (the furin inhibitor reduces DHBV infection of primary duck hepatocytes) [Tong 2010]
Function in Anas platyrhynchos: malfunction (furin or a furin-like proprotein convertase facilitates duck hepatitis B virus, DHBV, infection by cleaving both the docking receptor and the viral large envelope protein) [Tong 2010]
Localisation in Anas platyrhynchos: endosome [Tong 2010]
Source tissue in Anas platyrhynchos: hepatocyte [Tong 2010]; liver [Tong 2010]
Names used in Anas platyrhynchos: furin-like proprotein convertase [Tong 2010]; furin-like protease [Tong 2010]

Protein in aves: overview [Garten 1994]
Natural substrates and products in aves: viruses can be activated by furin [Garten 1994]; processing of viral glycoproteins [Garten 1994]
Substrates and products in aves: Viral spike glycoproteins + H2O -> ? [Garten 1994]
Inhibitors (-) in aves: Peptidyl chloroalkyl ketones [Garten 1994]

Protein in Xenopus sp.: studied in [Harris 2008]
Substrates and products in Xenopus sp.: epithelial Na+ channel + H2O -> ? (epithelial Na+ channel activation during preferential assembly requires furin-dependent and furin-independent processing. Furin consensus site on the alpha subunit is required for epithelial Na+ channel activation upon assembly into alphabetagamma complexes, beta subunit may play a distinct furin-independent role in activation. No causal relationship between gamma cleavage and epithelial Na+ channel activation upon preferential assembly) [Harris 2008]
Source tissue in Xenopus sp.: oocyte [Harris 2008]
Variants in Xenopus sp.: R138A (mutation of the furin cleavage site in the gamma subunit, gamma furin site mutation interfers with protein synthesis and/or degradation) [Harris 2008]; R205A/R231A (mutation of the furin cleavage site in the alpha subunit, eliminates the appearance of the 65-kDa cleavage product at the cell surface) [Harris 2008]

Protein in Drosophila melanogaster: Fur1 (P26016) [Cano-Monreal 2010]
Substrates and products in Drosophila melanogaster: alternative PE2 cleavage phenotypes observed in vertebrate and arthropod cells are due to differences in substrate specificity between the arthropod and vertebrate furin enzymes and not to differences in host cell glycoprotein processing pathways [Cano-Monreal 2010]; PE2 glycoprotein precursor + H2O -> ? (enzyme is involved in maturation of PE2 glycoprotein of alphaviruses. Enzyme cleaves efficiently PE2 glycoprotein mutants with residues arginine, serine, phenylalanine, histidine, asparagine, or aspartic acid at the +1 position) [Cano-Monreal 2010]
Function in Drosophila melanogaster: physiological function (expression of Dfurin1 enhances Sindbis virus titers in RPE.40 cells by a factor of 100-1000, and this increase correlates with efficient cleavage of PE2 glycoprotein) [Cano-Monreal 2010]
Names used in Drosophila melanogaster: Dfurin1 [Cano-Monreal 2010]

Protein in Caenorhabditis elegans: kpc-1 (O17798) [Salzberg 2014]
Function in Caenorhabditis elegans: physiological function (the enzyme is necessary to promote the formation of higher order dendritic branches in PVD mechanosensory neurons and to ensure self-avoidance of sister branches, but is likely not required during maintenance of dendritic arbors. The enzyme also regulates the development of other neurons in all major neuronal classes in Caenorhabditis elegans, including aspects of branching and extension of neurites as well as cell positioning. The enzyme functions in a pathway with MNR-1/menorin, SAX-7/L1CAM and DMA-1 to control dendritic branch formation and extension of PVD neurons. The enzyme acts in concert with the menorin pathway to control branching and growth of somatosensory dendrites in PVD) [Salzberg 2014]
Names used in Caenorhabditis elegans: KPC-1 [Salzberg 2014]

Protein in Rattus norvegicus Wistar: Wistar [Fujisawa 2004]
Natural substrates and products in Rattus norvegicus Wistar: precursor of transforming growth factor beta + H2O -> ? (precursor of transforming growth factor beta requires cleavage by furin for its activation) [Fujisawa 2004]

Protein in Mus musculus C57BL/6: C57/BL6 mice [Shiryaev 2007]
Substrates and products in Mus musculus C57BL/6: Pseudomonas exotoxin A + H2O -> ? [Shiryaev 2007]

Protein in Rattus norvegicus Sprague Dawley: studied in [Chen 2015]
Natural substrates and products in Rattus norvegicus Sprague Dawley: pro-brain-derived neurotrophic factor + H2O -> mature brain-derived neurotrophic factor + ? [Chen 2015]

References:
[Steiner 1992] Steiner, D.F.; Smeekens, S.P.; Ohagi, S.; Chan, S.J. The new enzymology of precursor processing endoproteases (1992), J. Biol. Chem., 267, 23435-23438.
[Angliker 1995] Angliker, H.; Neumann, U.; Molloy, S.S.; Thomas, G. Internally quenched fluorogenic substrate for furin (1995), Anal. Biochem., 224, 409-412.
[Rehemtulla 1992] Rehemtulla, A.; Kaufman, R.J. Preferred sequence requirements for cleavage of pro-von Willebrand factor by propeptide-processing enzymes (1992), Blood, 79, 2349-2355.
[Garten 1994] Garten, W.; Hallenberger, S.; Ortmann, D.; Schaefer, W.; Vey, M.; Angliker, H.; Shaw, E.; Klenk, H.D. Processing of viral glycoproteins by the subtilisin-like endoprotease furin and its inhibition by specific peptidylchloroalkylketones (1994), Biochimie, 76, 217-225.
[Matthews 1994] Matthews, D.J.; Goodman, L.J.; Gorman, C.M.; Wells, J.A. A survey of furin substrate specificity using substrate phage display (1994), Protein Sci., 3, 1197-1205.
[Zhou 1994] Zhou, Y.; Lindberg, I. Enzymatic properties of carboxyl-terminally truncated prohormone convertase 1 (PC1/SPC3) and evidence for autocatalytic conversion (1994), J. Biol. Chem., 269, 18408-18413.
[Lindberg 1995] Lindberg, I.; van den Hurk, W.H.; Bui, C.; Batie, C.J. Enzymatic characterization of immunopurified prohormone convertase 2: potent inhibition by a 7B2 peptide fragment [published erratum appears in Biochemistry 1995 Jun 13;34(23):7780] (1995), Biochemistry, 34, 5486-5493.
[Dai 1995] Dai, G.; Smeekens, S.P.; Steiner, D.F.; McMurtry, J.P.; Kwok, S.C.M. Characterization of multiple prohormone convertase PC1/3 transcripts in porcine ovary (1995), Biochim. Biophys. Acta, 1264, 1-6.
[Azaryan 1995] Azaryan, A.V.; Krieger, T.J.; Hook, V.Y.H. Purification and characteristics of the candidate prohormone processing proteases PC2 and PC1/3 from bovine adrenal medulla chromaffin granules (1995), J. Biol. Chem., 270, 8201-8208.
[Shennan 1991] Shennan, K.I.J.; Smeekens, S.P.; Steiner, D.F.; Docherty, K. Characterization of PC2, a mammalian Kex2 homologue, following expression of the cDNA in microinjected Xenopus oocytes (1991), FEBS Lett., 284, 277-280.
[Bailyes 1995] Bailyes, E.M.; Shennan, K.I.J.; Usac, E.F.; Arden, S.D.; Guest, P.C.; Docherty, K.; Hutton, J.C. Differences between the catalytic properties of recombinant human PC2 and endogenous rat PC2 (1995), Biochem. J., 309, 587-594.
[Seidah 1993] Seidah, N.G.; Day, R.; Chretien, M. The family of pro-hormone and pro-protein convertases (1993), Biochem. Soc. Trans., 21, 685-691.
[Sheng 2006] Sheng, S.; Carattino, M.D.; Bruns, J.B.; Hughey, R.P.; Kleyman, T.R. Furin cleavage activates the epithelial Na+ channel by relieving Na+ self-inhibition (2006), Am. J. Physiol. Renal Physiol., 290, F1488-1496.
[Fujisawa 2004] Fujisawa, T.; Kamimura, H.; Hosaka, M.; Torii, S.; Izumi, T.; Kuwano, H.; Takeuchi, T. Functional localization of proprotein-convertase furin and its substrate TGFb in EGF receptor-expressing gastric chief cells (2004), Growth Factors, 22, 51-59.
[Walker 2006] Walker, M.B.; Miller, C.T.; Coffin Talbot, J.; Stock, D.W.; Kimmel, C.B. Zebrafish furin mutants reveal intricacies in regulating Endothelin1 signaling in craniofacial patterning (2006), Dev. Biol., 295, 194-205.
[Shiryaev 2007] Shiryaev, S.A.; Remacle, A.G.; Ratnikov, B.I.; Nelson, N.A.; Savinov, A.Y.; Wei, G.; Bottini, M.; Rega, M.F.; Parent, A.; Desjardins, R.; Fugere, M.; Day, R.; Sabet, M.; Pellecchia, M.; Liddington, R.C.; Smith, J.W.; Mustelin, T.; Guiney, D.G.; Lebl, M.; Strongin, A.Y. Targeting host cell furin proprotein convertases as a therapeutic strategy against bacterial toxins and viral pathogens (2007), J. Biol. Chem., 282, 20847-20853.
[Harris 2008] Harris, M.; Garcia-Caballero, A.; Stutts, M.J.; Firsov, D.; Rossier, B.C. Preferential assembly of epithelial sodium channel (ENaC) subunits in Xenopus oocytes: Role of furin-mediated endogenous proteolysis (2008), J. Biol. Chem., 283, 7455-7463.
[Clemente 2007] Clemente, R.; de la Torre, J.C. Cell-to-cell spread of Borna disease virus proceeds in the absence of the virus primary receptor and furin-mediated processing of the virus surface glycoprotein (2007), J. Virol., 81, 5968-5977.
[Wang 2006] Wang, L.; Xu, D.; Qian, M.; Yang, G.; Wu, X. Identification and characterization of Trichoplusia ni furin truncated mutant (2006), Protein Pept. Lett., 13, 171-175.
[Antoine 2009] Antoine, M.; Koehl, R.; Tag, C.G.; Gressner, A.M.; Hellerbrand, C.; Kiefer, P. Secreted cysteine-rich FGF receptor derives from posttranslational processing by furin-like prohormone convertases (2009), Biochem. Biophys. Res. Commun., 382, 359-364.
[Ito 2009] Ito, K.; Kim, K.H.; Lok, A.S.; Tong, S. Characterization of genotype-specific carboxyl-terminal cleavage sites of hepatitis B virus e antigen precursor and identification of furin as the candidate enzyme (2009), J. Virol., 83, 3507-3517.
[Coppola 2008] Coppola, J.M.; Bhojani, M.S.; Ross, B.D.; Rehemtulla, A. A small-molecule furin inhibitor inhibits cancer cell motility and invasiveness (2008), Neoplasia, 10, 363-370.
[Zhou 2010] Zhou, J.; Cai, Z.H. Molecular cloning and characterization of prohormone convertase 1 gene in abalone (Haliotis diversicolor supertexta) (2010), Comp. Biochem. Physiol. B, 155, 331-339.
[Nelsen 2009] Nelsen, S.M.; Christian, J.L. Site-specific cleavage of BMP4 by furin, PC6, and PC7 (2009), J. Biol. Chem., 284, 27157-27166.
[Tong 2010] Tong, Y.; Tong, S.; Zhao, X.; Wang, J.; Jun, J.; Park, J.; Wands, J.; Li, J. Initiation of duck hepatitis B virus infection requires cleavage by a furin-like protease (2010), J. Virol., 84, 4569-4578.
[Delfino 2010] Delfino, K.R.; Southey, B.R.; Sweedler, J.V.; Rodriguez-Zas, S.L. Genome-wide census and expression profiling of chicken neuropeptide and prohormone convertase genes (2010), Neuropeptides, 44, 31-44.
[Carney 2010] Carney, T.J.; Feitosa, N.M.; Sonntag, C.; Slanchev, K.; Kluger, J.; Kiyozumi, D.; Gebauer, J.M.; Coffin Talbot, J.; Kimmel, C.B.; Sekiguchi, K.; Wagener, R.; Schwarz, H.; Ingham, P.W.; Hammerschmidt, M. Genetic analysis of fin development in zebrafish identifies furin and hemicentin1 as potential novel fraser syndrome disease genes (2010), PLoS Genet., 6, e1000907.
[Cano-Monreal 2010] Cano-Monreal, G.; Williams, J.; Heidner, H. An arthropod enzyme, Dfurin1, and a vertebrate furin homolog display distinct cleavage site sequence preferences for a shared viral proprotein substrate (2010), J. Insect Sci., 10, 29.
[Chen 2015] Chen, Y.; Zhang, J.; Deng, M. Furin mediates brain-derived neurotrophic factor upregulation in cultured rat astrocytes exposed to oxygen-glucose deprivation (2015), J. Neurosci. Res., 93, 189-194.
[Tse 2014] Tse, L.V.; Hamilton, A.M.; Friling, T.; Whittaker, G.R. A novel activation mechanism of avian influenza virus H9N2 by furin (2014), J. Virol., 88, 1673-1683.
[Salzberg 2014] Salzberg, Y.; Ramirez-Suarez, N.J.; Buelow, H.E. The proprotein convertase KPC-1/furin controls branching and self-avoidance of sensory dendrites in Caenorhabditis elegans (2014), PLoS Genet., 10, e1004657.
[El Najjar 2015] El Najjar, F.; Lampe, L.; Baker, M.L.; Wang, L.F.; Dutch, R.E. Analysis of cathepsin and furin proteolytic enzymes involved in viral fusion protein activation in cells of the bat reservoir host (2015), PLoS ONE, 10, e0115736.